Transcription factor: Foxm1 (forkhead box M1)
Species: Mus musculus
Database: TRRUST v2
Content: regulatory links found by sentence-based text mining and checked by hand

Activated targets (7):
- Axin2 (axin 2): PMID 22826436
- Lama4 (laminin, alpha 4): PMID 15817462
- Snai2 (snail family zinc finger 2): PMID 23856032
- Myc (Myc proto-oncogene, bHLH transcription factor): PMID 23804320
- Snai1 (snail family zinc finger 1): PMID 23288041
- Pou5f1 (POU domain, class 5, transcription factor 1): PMID 25447206
- Socs3 (suppressor of cytokine signaling 3): PMID 15778369

Targets, direction not stated (16):
- Stat3 (signal transducer and activator of transcription 3): PMID 24743237
- Sftpb (surfactant associated protein B): PMID 19033457
- Cdkn2a (cyclin dependent kinase inhibitor 2A): PMID 24213573
- Pttg1 (pituitary tumor-transforming gene 1): PMID 24213573
- Prrc2a (proline-rich coiled-coil 2A): PMID 22513242
- Nr4a2 (nuclear receptor subfamily 4, group A, member 2): PMID 26147687
- Lif (leukemia inhibitory factor): PMID 24743237
- Sftpc (surfactant associated protein C): PMID 19033457
- Ptgs2 (prostaglandin-endoperoxide synthase 2): PMID 18345025
- Sox2 (SRY (sex determining region Y)-box 2): PMID 22885335
- Scgb1a1 (secretoglobin, family 1A, member 1): PMID 22885335
- Mycn (Mycn proto-oncogene, bHLH transcription factor): PMID 24213573
- Cdh1 (cadherin 1): PMID 21311221
- Ikbkb (inhibitor of kappaB kinase beta): PMID 24213573
- Brip1 (BRCA1 interacting protein C-terminal helicase 1): PMID 23108394
- Nfkb2 (nuclear factor of kappa light polypeptide gene enhancer in B cells 2, p49/p100): PMID 24213573
